# Reticulate acropigmentation of Kitamura
KEGG disease H02665
Category: Skin disease

Reticulate acropigmentation of Kitamura (RAK) is a rare autosomal dominant disorder of cutaneous pigmentation. The typical clinical features are reticulate and sharply demarcated brown macules, affecting the dorsa of the hands and feet. Recently, mutations in ADAM10, encoding a zinc metalloprotease, were identified in patients with RAK.

Genes:
ADAM10 (ADAM metallopeptidase domain 10)

Networks:
Efferocytosis (nt06535)

Classification:
Human diseases in ICD-11 classification > 14 Diseases of the skin > Genetic and developmental disorders affecting the skin > EC23  Genetic disorders of skin pigmentation
Pathway-based classification of diseases > Cellular process > nt06535  Efferocytosis

Cross-references:
ICD-11: EC23.Y
OMIM: 615537

References:
Kono M et al. Whole-exome sequencing identifies ADAM10 mutations as a cause of reticulate acropigmentation of Kitamura, a clinical entity distinct from Dowling-Degos  disease. Hum Mol Genet 22:3524-33 (2013) doi:10.1093/hmg/ddt207
Ralser DJ et al. Functional implications of novel ADAM10 mutations in reticulate acropigmentation of Kitamura. Br J Dermatol 177:e340-e343 (2017) doi:10.1111/bjd.16024
